Caption: Butanoate, propanoate metabolism and fatty acid degradation pathway in S. rimosus M527-NAhis
Paper: Study on the regulatory mechanism of NsdAsr on rimocidin biosynthesis in Streptomyces rimosus M527. Yawen Xie, et al. Microb Cell Fact. 2025;24(NA). PMC12243394, F8
Pathway figure: Butanoate, propanoate metabolism and fatty acid degradation pathway in S
